Automatic matches of the figure's words to Homo sapiens gene names (unchecked): SMN1, SPINK5, IFNA1, TNF, IL13

Caption: Innate immunity and the mucosa. (A) Pathogenesis of leaky gut. The epithelial barrier normally restricts passage of luminal contents, including microbes and their products, but a small fraction of these materials do cross the tight junction. This diagram shows how DCs, and macrophages (M) react to these materials. These innate immune cells release cytokines that exert proinflammatory (TNF and interferon-gamma [IFN-γ]) and anti-inflammatory (IL-13) effects. If proinflammatory signals dominate and signal to the epithelium, MLCK can be activated to cause barrier dysfunction through the “leak pathway,” allowing an increase in the amount of luminal material presented to immune cells. In the absence of appropriate immune regulation, immune activation may cause further proinflammatory immune activation, cytokine release, and barrier loss, resulting in a self-amplifying cycle that can result in disease. (B) Neutrophil collateral damage from NET formation. Neutrophil lysis after phagocytosis. Cytolysis can be programmed, for example, necroptosis, or caused by direct damage. Neutrophil lysis is caused by cytolytic toxins, pore-forming agents, physical injury, or frustrated phagocytosis. This can result in the formation of NETs during neutrophil lysis. Hydrolytic enzymes–DNA complexes are released in the NETs, enhancing the proinflammatory response and tissue destruction, contributing to collateral damage and disease.
Paper: Enteric Immunity. Christopher C.L. Chase. Vet Clin North Am Food Anim Pract. 2018 Mar;34(1):1-18. PMC7125775, Fig. 6
Pathway figure: Innate immunity and the mucosa
